pathway: Sesquiterpenoid and triterpenoid biosynthesis

ModelSEED model template for Gram-negative bacteria, version 7. Each reaction is followed by the functional roles that bring it into a model.

Farnesyldiphosphate => PPi + H+ + Pentalenene (rxn01656; conditional)
Farnesyldiphosphate => PPi + H+ + Trichodiene (rxn01657; conditional)
Farnesyldiphosphate => PPi + H+ + Aristolochene (rxn01658; conditional)
Farnesyldiphosphate => PPi + H+ + (+)-delta-Cadinene (rxn01661; conditional)
H2O + Supraene <=> Tetrahymanol (rxn02064; conditional)
2-trans,6-trans-Farnesol <=> 2-cis,6-trans-Farnesol (rxn02338; conditional)
Squalene 2,3-oxide <=> Lupeol (rxn04327; conditional)
Squalene 2,3-oxide <=> beta-Amyrin (rxn04330; conditional)
Squalene 2,3-oxide <=> alpha-Amyrin (rxn04332; conditional)
Farnesyldiphosphate => PPi + H+ + Vetispiradiene (rxn04379; conditional)
Supraene <=> Diploptene (rxn05070; conditional)
H2O + Supraene <=> 22-Hopanol (rxn05071; conditional)
Farnesyldiphosphate => PPi + H+ + Amorpha-4,11-diene (rxn07446; conditional)
H2O + Farnesyldiphosphate => PPi + H+ + Germacradienol (rxn07462; conditional)
Farnesyldiphosphate => PPi + H+ + (-)-Germacrene D (rxn07463; conditional)
Farnesyldiphosphate => PPi + H+ + (+)-Germacrene A (rxn07464; conditional)
Farnesyldiphosphate => PPi + H+ + epi-Isozizaene (rxn07621; conditional)
H2O + Farnesyldiphosphate => PPi + H+ + Nerolidol (rxn11885; conditional)
Farnesyldiphosphate => PPi + H+ + Humulene (rxn12056; conditional)
Farnesyldiphosphate => PPi + H+ + gamma-Humulene (rxn12181; conditional)
Farnesyldiphosphate => PPi + H+ + Caryophyllene (rxn12182; conditional)
Farnesyldiphosphate => PPi + H+ + Longifolene (rxn12183; conditional)
Farnesyldiphosphate => PPi + H+ + Germacrene B (rxn12186; conditional)
Farnesyldiphosphate => PPi + H+ + beta-Selinene (rxn12187; conditional)
Farnesyldiphosphate => PPi + H+ + (+)-Valencene (rxn14163; conditional)
Farnesyldiphosphate => PPi + H+ + beta-Farnesene (rxn14215; conditional)
H2O + Farnesyldiphosphate => PPi + H+ + Levomenol (rxn14233; conditional)
Farnesyldiphosphate => PPi + H+ + alpha-Farnesene (rxn14294; conditional)